MNXR200118: reaction in the MetaNetX namespace

Reaction: (5R)-hydroxy-beta-trans-bergamotene (MNXM1378107) + an oxidized flavin (MNXM729100) + H2O (WATER) = (+)-exo-beta-bergamotene (MNXM30107) + a reduced flavin (MNXM728238) + O2 (MNXM735438)
Not balanced or not checked.

The same reaction in each source database:
- MetaCyc RXN-23550: (+)-exo-beta-bergamotene + dioxygen + a reduced [NADPH-hemoprotein reductase] => (5R)-hydroxy-beta-trans-bergamotene + an oxidized [NADPH-hemoprotein reductase] + H2O
